Diclofenac
Bos taurus, Comparative Toxicogenomics Database, MeSH D004008

Effects on cell and tissue processes:
- Diclofenac results in decreased protein denaturation, in Cell-Free System (PMID 32169436)
